Organism: Homo sapiens

Ligands in cell-cell communication lists:
1. IL5 (Interleukin-5): listed by Baccin 2019 (via LIANA), CellCall (via LIANA), CellTalkDB, ConnectomeDB2025, Guide to Pharmacology (via LIANA), Kirouac 2010 (via LIANA), LRdb, NicheNet v1, NicheNet v2, OmniPath ligrecextra, Pavlicev 2017, Qiao 2014, Ramilowski 2015, connectomeDB2020, iTALK; secreted ligand; literature supported; stimulation; cytokine; PMID 11748263, 1732409, 7721873, 10880230, 10823900, 22153509, 22528658, 1833065, 8567620, 7957082, 1495999, 23331499
2. CSF2 (Granulocyte-macrophage colony-stimulating factor): listed by NicheNet v1; predicted
3. D-Glucose: listed by MetaLinksDB; metabolite binding; score 800
4. PIK3CB (Phosphatidylinositol 4,5-bisphosphate 3-kinase catalytic subunit beta isoform): listed by NicheNet v1; predicted
5. interleukin 5 (IL5): listed by Kirouac 2010

Receptor: IL5RA
Protein name: Interleukin-5 receptor subunit alpha